# succinate-semialdehyde:NADP+ oxidoreductase
KEGG reaction R00714

Equation
Succinate semialdehyde + NADP+ + H2O <=> Succinate + NADPH + H+

Compounds
* H2O (C00001, H2O)
* NADPH (C00005, C21H30N7O17P3)
* NADP+ (C00006, C21H29N7O17P3)
* Succinate (C00042, C4H6O4)
* H+ (C00080, H)
* Succinate semialdehyde (C00232, C4H6O3)

Substrate-product pairs
* NADPH / NADP+ (RC00001)
* Succinate / Succinate semialdehyde (RC00080)

Pathways
* Alanine, aspartate and glutamate metabolism (map00250)
* Tyrosine metabolism (map00350)
* Butanoate metabolism (map00650)
* Nicotinate and nicotinamide metabolism (map00760)
* Metabolic pathways (map01100)
* Microbial metabolism in diverse environments (map01120)

Modules
* GABA (gamma-Aminobutyrate) shunt (M00027)

Enzymes
* succinate-semialdehyde dehydrogenase [NAD(P)+] (EC 1.2.1.16)
* succinate-semialdehyde dehydrogenase (NADP+) (EC 1.2.1.79)

Orthologs
* succinate-semialdehyde dehydrogenase / glutarate-semialdehyde dehydrogenase (gabD, K00135): budding yeast UGA2; E. coli gabD
* succinate-semialdehyde dehydrogenase (sad, K08324): E. coli sad

Comment
* NADH (see R00713)

Cross-references
* RHEA: 13216
